2,3,5,6-tetrachlorohydroquinone
Mus musculus, Comparative Toxicogenomics Database, MeSH C044578

2,3,5,6-tetrachlorohydroquinone results in increased expression of protein:
- Pcna (PMID 12669308)

2,3,5,6-tetrachlorohydroquinone results in increased expression of mRNA:
- Tnf (PMID 12669308)

Interactions in context:
- TET1 protein affects the reaction [2,3,5,6-tetrachlorohydroquinone results in increased chemical synthesis of 5-hydroxymethylcytosine] (PMID 24214992)
- TET1 protein affects the reaction [2,3,5,6-tetrachlorohydroquinone results in increased oxidation of 5-Methylcytosine] (PMID 24214992)
- TET2 protein affects the reaction [2,3,5,6-tetrachlorohydroquinone results in increased chemical synthesis of 5-hydroxymethylcytosine] (PMID 24214992)
- TET2 protein affects the reaction [2,3,5,6-tetrachlorohydroquinone results in increased oxidation of 5-Methylcytosine] (PMID 24214992)
